Reaction: malonyl-CoA:anthocyanidin-3-O-beta-D-glucoside 6''-O-malonyltransferase
KEGG reaction R07255

Equation
Malonyl-CoA + Anthocyanidin 3-O-beta-D-glucoside <=> CoA + Anthocyanidin 3-O-(6-O-malonyl-beta-D-glucoside)

Compounds
CoA (C00010, C21H36N7O16P3S)
Malonyl-CoA (C00083, C24H38N7O19P3S)
Anthocyanidin 3-O-beta-D-glucoside (C15539, C21H19O10R2)
Anthocyanidin 3-O-(6-O-malonyl-beta-D-glucoside) (C15540, C24H22O13R)

Substrate-product pairs
CoA / Malonyl-CoA (RC00004)
Anthocyanidin 3-O-beta-D-glucoside / Anthocyanidin 3-O-(6-O-malonyl-beta-D-glucoside) (RC00041)

Enzymes
anthocyanin 6''-O-malonyltransferase (EC 2.3.1.171)

Cross-references
RHEA: 16028
